Automatic matches of the figure's words to Homo sapiens gene names (unchecked): VEGFB, PIGF, VEGFA, VEGFC, PTEN, MTOR, TAM, AXL

Caption: Targeted therapies in the vascular endothelial growth factor (VEGF) pathway. Approved treatments and treatments under investigation in VEGF signaling pathway. Treatments in ongoing clinical trials are marked with an asterisk (not approved by the FDA)
Paper: Current and Emerging Treatment Paradigms in Colorectal Cancer: Integrating Hallmarks of Cancer. Clara Salva de Torres, et al. Int J Mol Sci. 2024 Jul;25(13). PMC11241496, F3
Pathway figure: Targeted therapies in the vascular endothelial growth factor (VEGF) pathway
